Reactions and enzymes of one metabolic pathway
- no enzyme assigned: [protein]-X-Ser = [protein]-oxyoxazolidine intermediate + H+
   note: natural substrates, generic, protein
   ids: MetaCyc RXN-20653
- no enzyme assigned: [protein]-oxyoxazolidine intermediate + H+ = [protein]-ester intermediate
   note: natural substrates, generic, protein
   ids: MetaCyc RXN-20656
- no enzyme assigned: [protein]-ester intermediate = (2-aminoprop-2-enoyl)-[protein] + [protein] C-terminal amino acid + H+
   note: natural substrates, generic, protein
   ids: MetaCyc RXN-20654
- no enzyme assigned: (2-aminoprop-2-enoyl)-[protein] + H2O = pyruvoyl-[protein] + ammonium
   note: natural substrates, protein
   ids: MetaCyc RXN-20655
Gene names in square brackets are Swiss-Prot proteins with that EC number.

Pathway: pyruvoyl group formation from L-serine (MetaCyc pathway; reactions matched in BKMS-react)